Norfloxacin
Danio rerio, Comparative Toxicogenomics Database, MeSH D009643

Norfloxacin results in increased expression of mRNA:
- eno2, map2, sox2 (PMID 30769002)

Norfloxacin results in decreased expression of mRNA:
- gfap, nes, olig2 (PMID 30769002)

Norfloxacin results in increased activity of protein:
- casp3a (PMID 30769002)

Interactions in context:
- [Ciprofloxacin co-treated with Ofloxacin co-treated with Norfloxacin co-treated with Enrofloxacin co-treated with Chlortetracycline co-treated with Doxycycline] results in increased activity of ACHE protein (PMID 28496033)
- [Ciprofloxacin co-treated with Ofloxacin co-treated with Norfloxacin co-treated with Enrofloxacin co-treated with Chlortetracycline co-treated with Doxycycline] results in increased expression of AHRRA mRNA (PMID 28496033)
- Dizocilpine Maleate inhibits the reaction [Norfloxacin results in increased activity of CASP3 protein] (PMID 30769002)
- [Ciprofloxacin co-treated with Ofloxacin co-treated with Norfloxacin co-treated with Enrofloxacin co-treated with Chlortetracycline co-treated with Doxycycline] affects the expression of CKMA mRNA (PMID 28496033)
- [Ciprofloxacin co-treated with Ofloxacin co-treated with Norfloxacin co-treated with Enrofloxacin co-treated with Chlortetracycline co-treated with Doxycycline] results in decreased expression of CYP3A65 mRNA (PMID 28496033)
- Dizocilpine Maleate inhibits the reaction [Norfloxacin results in increased expression of ENO2 mRNA] (PMID 30769002)
- Dizocilpine Maleate inhibits the reaction [Norfloxacin results in decreased expression of GFAP mRNA] (PMID 30769002)
- Dizocilpine Maleate inhibits the reaction [Norfloxacin results in increased expression of SOX2 mRNA] (PMID 30769002)

Effects on cell and tissue processes:
- Dizocilpine Maleate inhibits the reaction [Norfloxacin results in increased apoptotic process], in Embryo, Nonmammalian, Brain (PMID 30769002)
- Norfloxacin results in increased apoptotic process, in Embryo, Nonmammalian, Brain (PMID 30769002)
- Norfloxacin results in increased apoptotic process, in Embryo, Nonmammalian, Rhombencephalon (PMID 30769002)
- [Ciprofloxacin co-treated with Ofloxacin co-treated with Norfloxacin co-treated with Enrofloxacin co-treated with Chlortetracycline co-treated with Doxycycline] results in increased creatine kinase activity, in Muscles (PMID 28496033)
- [Ciprofloxacin co-treated with Ofloxacin co-treated with Norfloxacin co-treated with Enrofloxacin co-treated with Chlortetracycline co-treated with Doxycycline] affects creatinine metabolic process, in Muscles (PMID 28496033)
- [Ciprofloxacin co-treated with Ofloxacin co-treated with Norfloxacin co-treated with Enrofloxacin co-treated with Chlortetracycline co-treated with Doxycycline] results in decreased determination of adult lifespan (PMID 28496033)
- [Ciprofloxacin co-treated with Ofloxacin co-treated with Norfloxacin co-treated with Enrofloxacin co-treated with Chlortetracycline co-treated with Doxycycline] affects developmental process, in Embryo, Nonmammalian, Yolk Sac (PMID 28496033)
- [Ciprofloxacin co-treated with Ofloxacin co-treated with Norfloxacin co-treated with Enrofloxacin co-treated with Chlortetracycline co-treated with Doxycycline] affects developmental process, in Embryo, Nonmammalian, Pericardium (PMID 28496033)
- [Ciprofloxacin co-treated with Ofloxacin co-treated with Norfloxacin co-treated with Enrofloxacin co-treated with Chlortetracycline co-treated with Doxycycline] affects developmental process, in Embryo, Nonmammalian, Hair Cells, Auditory, Inner (PMID 28496033)
- Norfloxacin results in decreased embryo development ending in birth or egg hatching, in Embryo, Nonmammalian (PMID 30769002)
- [Ciprofloxacin co-treated with Ofloxacin co-treated with Norfloxacin co-treated with Enrofloxacin co-treated with Chlortetracycline co-treated with Doxycycline] results in increased endoplasmic reticulum disassembly, in Liver, Hepatocytes, Endoplasmic Reticulum, Rough (PMID 28496033)
- [Ciprofloxacin co-treated with Ofloxacin co-treated with Norfloxacin co-treated with Enrofloxacin co-treated with Chlortetracycline co-treated with Doxycycline] results in decreased hatching (PMID 28496033)
- Norfloxacin results in decreased hatching, in Embryo, Nonmammalian (PMID 30769002)
- [Ciprofloxacin co-treated with Ofloxacin co-treated with Norfloxacin co-treated with Enrofloxacin co-treated with Chlortetracycline co-treated with Doxycycline] results in increased lipid catabolic process, in Liver (PMID 28496033)
- [Ciprofloxacin co-treated with Ofloxacin co-treated with Norfloxacin co-treated with Enrofloxacin co-treated with Chlortetracycline co-treated with Doxycycline] results in increased lipid droplet formation, in Liver, Hepatocytes (PMID 28496033)
- [Ciprofloxacin co-treated with Ofloxacin co-treated with Norfloxacin co-treated with Enrofloxacin co-treated with Chlortetracycline co-treated with Doxycycline] results in increased lysosome organization, in Liver, Hepatocytes (PMID 28496033)
- [Ciprofloxacin co-treated with Ofloxacin co-treated with Norfloxacin co-treated with Enrofloxacin co-treated with Chlortetracycline co-treated with Doxycycline] results in decreased mitochondrion organization, in Muscle, Skeletal (PMID 28496033)
- [Ciprofloxacin co-treated with Ofloxacin co-treated with Norfloxacin co-treated with Enrofloxacin co-treated with Chlortetracycline co-treated with Doxycycline] results in decreased mitochondrion organization, in Liver, Hepatocytes (PMID 28496033)
- [Ciprofloxacin co-treated with Ofloxacin co-treated with Norfloxacin co-treated with Enrofloxacin co-treated with Chlortetracycline co-treated with Doxycycline] results in decreased sarcomere organization, in Muscle, Skeletal (PMID 28496033)
- [Ciprofloxacin co-treated with Ofloxacin co-treated with Norfloxacin co-treated with Enrofloxacin co-treated with Chlortetracycline co-treated with Doxycycline] results in decreased sperm motility, in Spermatozoa (PMID 28496033)
